MNXR136137: aldehyde dehydrogenase (pentadecanal, NAD)

Reaction: NADH (MNXM10) + pentadecanoate (C15:0) (MNXM20342) = pentadecanal (MNXM4079) + NAD(+) (MNXM8) + H2O (WATER)
Not balanced or not checked.
Compounds:
- NADH (MNXM10; chebi:57945), C21H27N7O14P2, charge -2, SMILES NC(=O)C1=CN([C@@H]2O[C@H](COP(=O)([O-])OP(=O)([O-])OC[C@H]3O[C@@H](N4C=NC5=C4N=CN=C5N)[C@H](O)[C@@H]3O)[C@@H](O)[C@H]2O)C=CC1
- pentadecanoate (C15:0) (MNXM20342; seedM:cpd15622)
- pentadecanal (MNXM4079; chebi:17302), C15H30O, charge 0, SMILES CCCCCCCCCCCCCCC=O
- NAD(+) (MNXM8; chebi:57540), C21H26N7O14P2, charge -1, SMILES NC(=O)C1=CC=C[N+]([C@@H]2O[C@H](COP(=O)([O-])OP(=O)([O-])OC[C@H]3O[C@@H](N4C=NC5=C4N=CN=C5N)[C@H](O)[C@@H]3O)[C@@H](O)[C@H]2O)=C1
- H2O (WATER; mnx:WATER), H2O, charge 0, SMILES [H]O[H]

The same reaction in each source database:
- ModelSEED rxn09961 (aldehyde dehydrogenase (pentadecanal, NAD); ALDD15): H2O + NAD + Pentadecanal = NADH + 2 H+ + pentadecanoate (C15:0)
